difficidin synthase DfnF
KEGG ortholog K25851
Symbol: dfnF

Functional classification:
  KEGG Orthology (KO) > Brite Hierarchies > Protein families: metabolism > Polyketide biosynthesis proteins
  Polyketide biosynthesis proteins > Polyketide synthase (PKS) > Modular type I PKS > trans-AT PKS > Difficidin PKS

Cross-references:
  COG: COG3321 COG1028 COG0236

References:
  Al-Dhelaan R et al. Condensation-Incompetent Ketosynthase Inhibits trans-Acyltransferase Activity. ACS Chem Biol 14:304-312 (2019) doi:10.1021/acschembio.8b01043
  Chen XH et al. Comparative analysis of the complete genome sequence of the plant growth-promoting bacterium Bacillus amyloliquefaciens FZB42. Nat Biotechnol 25:1007-14 (2007) doi:10.1038/nbt1325
  Chen XH et al. Structural and functional characterization of three polyketide synthase gene clusters in Bacillus amyloliquefaciens FZB 42. J Bacteriol 188:4024-36 (2006) doi:10.1128/JB.00052-06
